Pathway figure: Ethical decision-making pathway for aesthetic surgery requests
Paper: Saying No in Aesthetic Surgery: Ethical Framework for Declining High-Stakes Requests. Or Friedman, et al. Aesthetic Plast Surg. 2026 Feb 19;50(7). PMC13102928, F1

Caption: Ethical decision-making pathway for aesthetic surgery requests. A structured algorithm for evaluating ethically complex aesthetic surgery requests. The pathway distinguishes between refusal (for non-modifiable contraindications such as severe body dysmorphic disorder, coercion, or procedures with unacceptable risk profiles) and deferral with optimization (for modifiable risks including active smoking, cannabis use, GLP-1 therapy, or nutritional deficits). This framework operationalizes the four bioethical principles: nonmaleficence (risk assessment), autonomy (consent evaluation), beneficence (optimization opportunities), and justice (consistent application across cases). Red pathways indicate decline with referral; yellow pathways indicate defer and optimize; green pathway indicates proceed with informed consent. The dashed line represents the re-evaluation loop after optimization period (typically 3-6 months)
